Target: GCHFR
Organism: Homo sapiens
Identifier: P30047
Protein name: GTP cyclohydrolase 1 feedback regulatory protein

Regulation collected from pathway and interaction resources:
- Signalling regulators without a cited paper, each activates GCHFR: MTG1, PPP1R1B [Cui2007, Wang]
- FEV (Protein FEV) induces transcription of GCHFR [GOA; PMID 25642596]
- Binding partners, no direction known: GCHFR [HINT, HPRD; PMID 33229582, 33387654, 9092499]

Intercellular roles and location: intracellular